EC 3.4.22.36: caspase-1 (BRENDA) (part 5 of 5)
Reaction: Strict requirement for an Asp residue at position P1 and has a preferred cleavage sequence of Tyr-Val-Ala-Asp-/-

Kurenuma, T.; Kawamura, I.; Hara, H.; Uchiyama, R.; Daim, S.; Dewamitta, S.R.; Sakai, S.; Tsuchiya, K.; Nomura, T.; Mitsuyama, M. The RD1 locus in the Mycobacterium tuberculosis genome contributes to activation of caspase-1 via induction of potassium ion efflux in infected macrophages (2009), Infect. Immun., 77, 3992-4001.
Organisms: Mus musculus
Natural substrates and products: pro-interleukin-1beta + H2O -> mature interleukin-1beta + ?
Expression: down-regulated (the activation of caspase-1 is markedly inhibited with increasing concentrations of extracellular KCl); interferon-beta is not required for the activation of caspase-1; up-regulated (the region of difference 1 locus in the Mycobacterium tuberculosis genome contributes to activation of caspase-1 via induction of potassium ion efflux in infected macrophages)
Source tissue: macrophage

Prantner, D.; Darville, T.; Sikes, J.D.; Andrews, C.W.; Brade, H.; Rank, R.G.; Nagarajan, U.M. Critical role for interleukin-1beta (IL-1beta) during Chlamydia muridarum genital infection and bacterial replication-independent secretion of IL-1beta in mouse macrophages (2009), Infect. Immun., 77, 5334-5346.
Organisms: Mus musculus
Natural substrates and products: pro-interleukin-1beta + H2O -> mature interleukin-1beta + ?
Inhibitors (-): acetyl-Tyr-Val-Ala-Asp-CHO
Source tissue: macrophage

Cho, M.H.; Ahn, H.J.; Ha, H.J.; Park, J.; Chun, J.H.; Kim, B.S.; Oh, H.B.; Rhie, G.E. Bacillus anthracis capsule activates caspase-1 and induces interleukin-1beta release from differentiated THP-1 and human monocyte-derived dendritic cells (2010), Infect. Immun., 78, 387-392.
Organisms: Homo sapiens
Natural substrates and products: pro-interleukin-1beta + H2O -> mature interleukin-1beta + ?
Activators (+): Bacillus anthracis poly-gamma-D-glutamic acid capsule activates caspase-1
Inhibitors (-): Z-Trp-Glu-His-Asp-fluoromethylketone
Source tissue: monocyte-derived dendritic cell; THP-1 cell
Names used: ICE; IL-1beta-converting enzyme

Abdul-Sater, A.A.; Koo, E.; Haecker, G.; Ojcius, D.M. Inflammasome-dependent caspase-1 activation in cervical epithelial cells stimulates growth of the intracellular pathogen Chlamydia trachomatis (2009), J. Biol. Chem., 284, 26789-26796.
Organisms: Homo sapiens
Natural substrates and products: pro-interleukin-1beta + H2O -> mature interleukin-1beta + ?
Activators (+): infection of cervical epithelial cells by Chlamydia trachomatis leads to activation of caspase-1, through a process requiring the NOD-like receptor family member NLRP3 and the inflammasome adaptor protein ASC. Elevated levels of reactive oxygen species as a result of K+ efflux are responsible for NLRP3-dependent caspase-1 activation in the infected cells
Function: physiological function (in monocytes and macrophages, caspase-1 is involved in processing and secretion of pro-inflammatory cytokines such as interleukin-1beta, while in epithelial cells caspase-1 enhances lipid metabolism. In cervical epithelial cells, caspase-1 activation is required for optimal growth of the intracellular chlamydiae)
Source tissue: cervical epithelium; HeLa cell; HeLa-229 cell
Names used: ICE; interleukin-1 converting enzyme

Okamoto, M.; Liu, W.; Luo, Y.; Tanaka, A.; Cai, X.; Norris, D.A.; Dinarello, C.A.; Fujita, M. Constitutively active inflammasome in human melanoma cells mediating autoinflammation via caspase-1 processing and secretion of interleukin-1beta (2010), J. Biol. Chem., 285, 6477-6488.
Organisms: Homo sapiens
Natural substrates and products: pro-interleukin-1beta + H2O -> mature interleukin-1beta + ?
Inhibitors (-): Z-WEHD-fluoromethylketone; Z-YVAD-fluoromethylketone
Function: physiological function (NACHT, LRR, and pyrin domain-containing protein 3 inflammasome is constitutively assembled and activated with cleavage of caspase-1 in human melanoma cells)
Source tissue: 1205-Lu cell; HS-294T cell; melanoma cell

Ulrichts, P.; Bovijn, C.; Lievens, S.; Beyaert, R.; Tavernier, J.; Peelman, F. Caspase-1 targets the TLR adaptor Mal at a crucial TIR-domain interaction site (2010), J. Cell Sci., 123, 256-265.
Organisms: Homo sapiens
Natural substrates and products: MyD88 adaptor-like + H2O -> ? (caspase-1 cleaves the TLR adaptor MyD88 adaptor-like at position D198); pro-interleukin-1beta + H2O -> mature interleukin-1beta + ?
Inhibitors (-): Z-Val-Ala-Asp-fluoromethylketone (broad-range caspase inhibitor)
Function: physiological function (caspase-1-mediated MyD88 adaptor-like cleavage is not required for MyD88 adaptor-like interaction with Toll-like receptor 4 or MyD88, nor for MyD88 adaptor-like induced NF-kappaB activation)
Cloning: expressed in Escherichia coli BL21(DE3) cells
Purification: HiTrap FF column chromatography

Bagchi, A.K.; Sinha, A.K.; Adhikari, R.; Maiti, P.; Mukherjee, J.; Panda, A.; Saha, D.R. Selective deletion of CD8+ cells upregulated by caspases-1 via IL-18 in mice immunized with major outer membrane protein of Shigella dysenteriae 1 following infection (2010), J. Clin. Immunol., 30, 408-418.
Organisms: Mus musculus
Natural substrates and products: pro-interleukin-1beta + H2O -> mature interleukin-1beta + ?
Function: physiological function (the role of caspase-1 in inducing the CD4+ T cell activity increases with interleukin-18 rather than CD8+ suppressor cell activity. There is a selective deletion of T lymphocytes mediated by caspase-1 via interleukin-18)
Expression: down-regulated (caspase-1 is upregulated in CD8+ cells with decreased expression of interleukin-4 and interleukin-10)
Source tissue: peritoneal macrophage (CD8+)

Keller, M.; Sollberger, G.; Beer, H.D. Thalidomide inhibits activation of caspase-1 (2009), J. Immunol., 183, 5593-5599.
Organisms: Homo sapiens
Natural substrates and products: pro-interleukin-18 + H2O -> mature interleukin-18 + ?; pro-interleukin-1beta + H2O -> mature interleukin-1beta + ?
Substrates and products: WEDH + H2O -> ?
Activators (+): caspase-1 is activated in innate immune complexes called inflammasomes; thalidomide (thalidomide inhibits activation and activity of caspase-1 in cultured cells but not in vitro)
Inhibitors (-): acetyl-Tyr-Val-Ala-Asp-chloromethylketone
Source tissue: keratinocyte
Cloning: expressed in COS-1 cells

Ohno, T.; Oboki, K.; Kajiwara, N.; Morii, E.; Aozasa, K.; Flavell, R.A.; Okumura, K.; Saito, H.; Nakae, S. Caspase-1, caspase-8, and calpain are dispensable for IL-33 release by macrophages (2009), J. Immunol., 183, 7890-7897.
Organisms: Mus musculus
Natural substrates and products: pro-interleukin-18 + H2O -> mature interleukin-18 + ?; pro-interleukin-1beta + H2O -> mature interleukin-1beta + ?; pro-interleukin-33 + H2O -> mature interleukin-33 + ? (recombinant pro-interleukin-33 is cleaved by recombinant caspase-1 in vitro)
Function: physiological function (caspase-1 is dispensable for interleukin-33 release by macrophages)
Source tissue: peritoneal macrophage

Loeser, R.; Abbenante, G.; Madala, P.K.; Halili, M.; Le, G.T.; Fairlie, D.P. Noncovalent tripeptidyl benzyl- and cyclohexyl-amine inhibitors of the cysteine protease caspase-1 (2010), J. Med. Chem., 53, 2651-2655.
Organisms: Homo sapiens
Natural substrates and products: interleukin-1 + H2O -> interleukin-1beta
Substrates and products: acetyl-L-Trp-L-Glu-L-His-L-Asp-7-amido-4-methylcoumarin + H2O -> acetyl-L-Trp-L-Glu-L-His-L-Asp + 7-amino-4-methylcoumarin
Inhibitors (-): (S)-3-((S)-2-((S)-2-(2-naphthamido)-3-methylbutanamido)-propanamido)-4-(2-hydroxy)benzylaminobutanoic acid; acetyl-L-Tyr-L-Val-L-Ala-L-Asp; N-(naphthalen-2-ylcarbonyl)-L-valyl-N-[(2R)-1-carboxy-5-phenylpentan-2-yl]-L-alaninamide; N-(naphthalen-2-ylcarbonyl)-L-valyl-N-[(2S)-1-(benzylamino)-3-carboxypropan-2-yl]-L-alaninamide; N-(naphthalen-2-ylcarbonyl)-L-valyl-N-[(2S)-1-carboxy-3-(cyclohexylamino)propan-2-yl]-L-alaninamide; N-(naphthalen-2-ylcarbonyl)-L-valyl-N-[(2S)-1-carboxy-3-oxopropan-2-yl]-L-alaninamide; N-(naphthalen-2-ylcarbonyl)-L-valyl-N-[(2S)-1-carboxy-3-[(2-fluorobenzyl)amino]propan-2-yl]-L-alaninamide; N-(naphthalen-2-ylcarbonyl)-L-valyl-N-[(2S)-1-carboxy-3-[(2-methoxybenzyl)amino]propan-2-yl]-L-alaninamide; N-(naphthalen-2-ylcarbonyl)-L-valyl-N-[(2S)-1-carboxy-3-[(4-hydroxybenzyl)amino]propan-2-yl]-L-alaninamide; N-(naphthalen-2-ylcarbonyl)-L-valyl-N-[(2S)-1-carboxy-3-[methyl(phenyl)amino]propan-2-yl]-L-alaninamide; N-(naphthalen-2-ylcarbonyl)-L-valyl-N-[(2S)-1-[(1,3-benzodioxol-5-ylmethyl)amino]-3-carboxypropan-2-yl]-L-alaninamide; N-(naphthalen-2-ylcarbonyl)-L-valyl-N-[(2S)-1-[(4-carbamoylbenzyl)amino]-3-carboxypropan-2-yl]-L-alaninamide; N-(naphthalen-2-ylcarbonyl)-L-valyl-N-[(2S)-1-[benzyl(methyl)amino]-3-carboxypropan-2-yl]-L-alaninamide
Ki: 0.000047 mM for (S)-3-((S)-2-((S)-2-(2-naphthamido)-3-methylbutanamido)-propanamido)-4-(2-hydroxy)benzylaminobutanoic acid (in 50 mM HEPES, pH 7.4, 100 mM NaCl, 10 mM dithiothreitol, 1 mM EDTA, 10% (v/v) glycerol, 0.1% (v/v) CHAPS, 1% (v/v) DMSO, at 30°C); 0.000128 mM for N-(naphthalen-2-ylcarbonyl)-L-valyl-N-[(2S)-1-carboxy-3-[methyl(phenyl)amino]propan-2-yl]-L-alaninamide (in 50 mM HEPES, pH 7.4, 100 mM NaCl, 10 mM dithiothreitol, 1 mM EDTA, 10% (v/v) glycerol, 0.1% (v/v) CHAPS, 1% (v/v) DMSO, at 30°C); 0.00029 mM for N-(naphthalen-2-ylcarbonyl)-L-valyl-N-[(2S)-1-[(1,3-benzodioxol-5-ylmethyl)amino]-3-carboxypropan-2-yl]-L-alaninamide (in 50 mM HEPES, pH 7.4, 100 mM NaCl, 10 mM dithiothreitol, 1 mM EDTA, 10% (v/v) glycerol, 0.1% (v/v) CHAPS, 1% (v/v) DMSO, at 30°C); 0.0006 mM for N-(naphthalen-2-ylcarbonyl)-L-valyl-N-[(2S)-1-(benzylamino)-3-carboxypropan-2-yl]-L-alaninamide (in 50 mM HEPES, pH 7.4, 100 mM NaCl, 10 mM dithiothreitol, 1 mM EDTA, 10% (v/v) glycerol, 0.1% (v/v) CHAPS, 1% (v/v) DMSO, at 30°C); 0.000945 mM for N-(naphthalen-2-ylcarbonyl)-L-valyl-N-[(2S)-1-carboxy-3-(cyclohexylamino)propan-2-yl]-L-alaninamide (in 50 mM HEPES, pH 7.4, 100 mM NaCl, 10 mM dithiothreitol, 1 mM EDTA, 10% (v/v) glycerol, 0.1% (v/v) CHAPS, 1% (v/v) DMSO, at 30°C); 0.000965 mM for N-(naphthalen-2-ylcarbonyl)-L-valyl-N-[(2S)-1-carboxy-3-[(2-methoxybenzyl)amino]propan-2-yl]-L-alaninamide (in 50 mM HEPES, pH 7.4, 100 mM NaCl, 10 mM dithiothreitol, 1 mM EDTA, 10% (v/v) glycerol, 0.1% (v/v) CHAPS, 1% (v/v) DMSO, at 30°C); 0.0012 mM for N-(naphthalen-2-ylcarbonyl)-L-valyl-N-[(2S)-1-carboxy-3-[(2-fluorobenzyl)amino]propan-2-yl]-L-alaninamide (in 50 mM HEPES, pH 7.4, 100 mM NaCl, 10 mM dithiothreitol, 1 mM EDTA, 10% (v/v) glycerol, 0.1% (v/v) CHAPS, 1% (v/v) DMSO, at 30°C); 0.00137 mM for N-(naphthalen-2-ylcarbonyl)-L-valyl-N-[(2S)-1-carboxy-3-[(4-hydroxybenzyl)amino]propan-2-yl]-L-alaninamide (in 50 mM HEPES, pH 7.4, 100 mM NaCl, 10 mM dithiothreitol, 1 mM EDTA, 10% (v/v) glycerol, 0.1% (v/v) CHAPS, 1% (v/v) DMSO, at 30°C); 0.00182 mM for N-(naphthalen-2-ylcarbonyl)-L-valyl-N-[(2S)-1-[(4-carbamoylbenzyl)amino]-3-carboxypropan-2-yl]-L-alaninamide (in 50 mM HEPES, pH 7.4, 100 mM NaCl, 10 mM dithiothreitol, 1 mM EDTA, 10% (v/v) glycerol, 0.1% (v/v) CHAPS, 1% (v/v) DMSO, at 30°C); 0.00189 mM for N-(naphthalen-2-ylcarbonyl)-L-valyl-N-[(2S)-1-[benzyl(methyl)amino]-3-carboxypropan-2-yl]-L-alaninamide (in 50 mM HEPES, pH 7.4, 100 mM NaCl, 10 mM dithiothreitol, 1 mM EDTA, 10% (v/v) glycerol, 0.1% (v/v) CHAPS, 1% (v/v) DMSO, at 30°C); 0.05 mM for N-(naphthalen-2-ylcarbonyl)-L-valyl-N-[(2R)-1-carboxy-5-phenylpentan-2-yl]-L-alaninamide (IC50 above 0.05 mM, in 50 mM HEPES, pH 7.4, 100 mM NaCl, 10 mM dithiothreitol, 1 mM EDTA, 10% (v/v) glycerol, 0.1% (v/v) CHAPS, 1% (v/v) DMSO, at 30°C)

Nasirudeen, A.M.; Liu, D.X. Gene expression profiling by microarray analysis reveals an important role for caspase-1 in dengue virus-induced p53-mediated apoptosis (2009), J. Med. Virol., 81, 1069-1081.
Organisms: Homo sapiens
Protein: CASP1 (P29466)
Natural substrates and products: pro-interleukin-18 + H2O -> mature interleukin-18 + ?; pro-interleukin-1beta + H2O -> mature interleukin-1beta + ?
Inhibitors (-): acetyl-YVAD-CHO (caspase-1 specific inhibitor)
Function: malfunction (gene silencing of caspase-1 or inhibition of caspase-1 activity leads to reduction in dengue virus-induced apoptosis with minimal effect on virus replication)
Expression: up-regulated (an approximately 32fold increase in caspase-1 expression is observed in the p53-knockin cell line H273)
Source tissue: H273 cell; NCI-H1299 cell
Names used: apoptosis-related cysteine protease; interleukin 1, beta, convertase

Agard, N.J.; Maltby, D.; Wells, J.A. Inflammatory stimuli regulate caspase substrate profiles (2010), Mol. Cell. Proteomics, 9, 880-893.
Organisms: Homo sapiens
Natural substrates and products: caspase-1-cleaved peptides show propensity for hydrophobic residues at P4; pro-interleukin-1beta + H2O -> mature interleukin-1beta + ?
Substrates and products: DNA replication licensing factor MCM4 + H2O -> ?; eukaryotic translation initiation factor 3 subunit J + H2O -> ?; gasdermin D + H2O -> ?; splicing factor U2AF 65-kDa subunit + H2O -> ?; synapse-associated protein 1 + H2O -> ?; zyxin + H2O -> ?
Activators (+): ATP; lipopolysaccharide; monosodium urate; poly(dA-dT)
Inhibitors (-): carbobenzoxy-valylalanyl-aspartyl-fluoromethylketone
Source tissue: THP-1 cell
Names used: cysteine aspartyl protease-1

Sarkar, A.; Mitra, S.; Mehta, S.; Raices, R.; Wewers, M.D. Monocyte derived microvesicles deliver a cell death message via encapsulated caspase-1 (2009), PLoS ONE, 4, e7140.
Organisms: Homo sapiens
Natural substrates and products: pro-interleukin-1beta + H2O -> mature interleukin-1beta + ?
Inhibitors (-): L-Tyr-L-Val-L-Ala-L-Asp-chloromethylketone; Z-L-Val-L-Ala-L-Asp-(O-methyl)-fluoromethylketone
Function: physiological function (caspase-1 mediates cell death, monocytes are capable of delivering a cell death message which depends upon the release of microvesicles containing functional caspase-1. Encapsulation is necessary for exogenous caspase-1 induced cell death)
Localisation: microsome
Source tissue: monocyte
Names used: IL-1 converting enzyme

Shen, J.; Yin, Y.; Mai, J.; Xiong, X.; Pansuria, M.; Liu, J.; Maley, E.; Saqib, N.U.; Wang, H.; Yang, X.F. Caspase-1 recognizes extended cleavage sites in its natural substrates (2010), Atherosclerosis, 210, 422-429.
Organisms: Homo sapiens
Substrates and products: ataxin-3 + H2O -> ?; Bcl-xL + H2O -> ?; beta-actin + H2O -> ?; calpastatin + H2O -> ?; caspase-1 + H2O -> ?; GADPH + H2O -> ?; HnRNP + H2O -> ?; Hsp90 + H2O -> ?; IL-1 beta + H2O -> ?; IL-18 + H2O -> ?; IL1F7 + H2O -> ?; LMNA Isoform + H2O -> ?; MAP-tau Isoform + H2O -> ?; caspase-1 and caspase-9 share 100% aspartic acid in the P1 position. The structures in the cleavage sites of most caspase-1 substrates are different from that of caspase-9 substrates in the following three aspects, 1. the amino acid residues with the statistically high frequencies 2. the hydrophobic amino acid occurrence frequencies and 3. the charged amino acid occurrence frequencies, second, the amino acid pairs P1-P1' are different; Nedd4 + H2O -> ?; parkin + H2O -> ?; PARP + H2O -> ?; PLA2G4A + H2O -> ?; PPARgamma + H2O -> ?; PSEN1 + H2O -> ?; PSEN2 + H2O -> ?; pyrin + H2O -> ?; SPTAN1 + H2O -> ?; TF AP-2alpha + H2O -> ?
Names used: caspase-1

Weigert, A.; Cremer, S.; Schmidt, M.V.; von Knethen, A.; Angioni, C.; Geisslinger, G.; Bruene, B. Cleavage of sphingosine kinase 2 by caspase-1 provokes its release from apoptotic cells (2010), Blood, 115, 3531-3540.
Organisms: Homo sapiens
Natural substrates and products: sphingosine kinase 2 + H2O -> ?
Inhibitors (-): Ac-YVAD-chloromethylketone (inhibition of caspase-1 with Ac-YVAD-CMK prevents SphK2 cleavage)
Function: malfunction (release of truncated SphK2 into the supernatant is attenuated in caspase-1 knockdown cells); physiological function (during cell death, sphingosine kinase 2 (SphK2) is cleaved at its N-terminus in a caspase-1-dependent manner. A truncated but enzymatically active fragment of SphK2 is released from cells)
Source tissue: JURKAT cell
Names used: caspase-1

White, J.; Beckford, J.; Yadegarynia, S.; Ngo, N.; Lialiutska, T.; DAlarcao, M. Some natural flavonoids are competitive inhibitors of caspase-1, -3, and -7 despite their cellular toxicity (2012), Food Chem., 131, 1453-1459.
Organisms: Homo sapiens
Substrates and products: Ac-LEHD-7-amido-4-methylcoumarin + H2O -> Ac-LEHD + 7-amino-4-methylcoumarin
Inhibitors (-): kaempferol; luteolin; myricetin; quercetin
Ki: 0.014 mM for myricetin (pH not specified in the publication, 30°C); 0.118 mM for luteolin (pH not specified in the publication, 30°C); 0.3 mM for quercetin (pH not specified in the publication, 30°C, value above); 0.3 mM for kaempferol (pH not specified in the publication, 30°C, value above)
Source tissue: MDA-MB-231 cell
Temperature optimum: 30 °C (assay at)
Names used: caspase-1

Bergsbaken, T.; Fink, S.L.; den Hartigh, A.B.; Loomis, W.P.; Cookson, B.T. Coordinated host responses during pyroptosis: caspase-1-dependent lysosome exocytosis and inflammatory cytokine maturation (2011), J. Immunol., 187, 2748-2754.
Organisms: Mus musculus
Function: physiological function (lysosome exocytosis is a conserved caspase-1-dependent feature of pyroptosis. Caspase-1 activation leads to increased membrane permeability and an influx of calcium, which results in fusion of lysosomes with the cell surface and release of lysosomal contents. Secretion of processed IL-1beta and IL-18 in macrophages undergoing pyroptosis occurs independently of lysosome exocytosis. Multiple stimuli, acting through a diverse set of NLR proteins, lead to two conserved caspase-1-dependent secretion events: the release of processed inflammatory cytokines and lysosome-mediated release of antimicrobial host factors and degraded microbial products)
Source tissue: macrophage
Names used: caspase-1

Kang, T.J.; Lee, G.S.; Kim, S.K.; Jin, S.H.; Chae, G.T. Comparison of two mice strains, A/J and C57BL/6, in caspase-1 activity and IL-1beta secretion of macrophage to Mycobacterium leprae infection (2010), Mediators Inflamm., 2010, 708713.
Organisms: Mus musculus
Protein: mutant mouse bearing amino acid differences in Naip5, one of the NOD-like receptors (NLRs), one of the adaptor proteins for caspase-1 activation
Function: malfunction (infection with Mycobacterium leprae induces high levels of TNF-alpha production and NF-kappaB activation in macrophages of A/J mice (mutant mouse bearing amino acid differences in Naip5, one of the NOD-like receptors (NLRs), one of the adaptor proteins for caspase-1 activation) and C57BL/6 macrophages. Caspase-1 activation and IL-1beta secretion are also induced in both macrophages. Macrophages from A/J mice exhibit reduced caspase-1 activation and IL-1beta secretion compared to C57BL/6 macrophages)
Expression: down-regulated (macrophages from A/J mice exhibit reduced caspase-1 activation and IL-1beta secretion compared to C57BL/6 macrophages)
Source tissue: macrophage
Names used: caspase-1

Williams, C.D.; Farhood, A.; Jaeschke, H. Role of caspase-1 and interleukin-1beta in acetaminophen-induced hepatic inflammation and liver injury (2010), Toxicol. Appl. Pharmacol., 247, 169-178.
Organisms: Mus musculus
Inhibitors (-): Cbz-Val-Asp-fluoromethylketone (increase in IL-1beta protein levels in a liver injury mouse model is completely prevented with the pan-caspase inhibitor demonstrating the efficacy of Cbz-Val-Asp-fluoromethylketone to block caspase-1 activity)
Source tissue: liver
Names used: caspase-1

Moquin, A.; Hutter, E.; Choi, A.O.; Khatchadourian, A.; Castonguay, A.; Winnik, F.M.; Maysinger, D. Caspase-1 activity in microglia stimulated by pro-inflammagen nanocrystals (2013), ACS nano, 7, 9585-9598.
Organisms: Mus musculus
Natural substrates and products: pro-interleukin-1beta + H2O -> interleukin-1beta propeptide
Function: physiological function (lysosomal swelling and mitochondrial impairment contribute to caspase-1 activation and to the consequent interleukin-1beta release)
Source tissue: microglia

Narayanan, K.B.; Park, H.H. Purification and analysis of the interactions of caspase-1 and ASC for assembly of the inflammasome (2015), Appl. Biochem. Biotechnol., 175, 2883-2894.
Organisms: Homo sapiens
Natural substrates and products: pro-interleukin-1beta + H2O -> interleukin-1beta propeptide
Inhibitors (-): VX-765
Function: physiological function (caspase-1 is one of the main components of the NALP3 inflammasome)
Cloning: expressed in Escherichia coli BL21(DE3) cells

Juruj, C.; Lelogeais, V.; Pierini, R.; Perret, M.; Py, B.F.; Jamilloux, Y.; Broz, P.; Ader, F.; Faure, M.; Henry, T. Caspase-1 activity affects AIM2 speck formation/stability through a negative feedback loop (2013), Front. Cell. Infect. Microbiol., 3, 14.
Organisms: Mus musculus
Natural substrates and products: pro-interleukin-1beta + H2O -> interleukin-1beta propeptide
Function: physiological function (caspase-1 activity affects AIM2 speck formation/stability through a negative feedback loop during Francisella infection)
Source tissue: bone marrow-derived macrophage
Names used: Casp1

Luksch, H.; Romanowski, M.J.; Chara, O.; Tuengler, V.; Caffarena, E.R.; Heymann, M.C.; Lohse, P.; Aksentijevich, I.; Remmers, E.F.; Flecks, S.; Quoos, N.; Gramatte, J.; Petzold, C.; Hofmann, S.R.; Winkler, S.; Pessler, F.; Kallinich, T.; Ganser, G.; Nimtz-Talaska, A.; Baumann, U.; Runde, V.; Grimbacher, B., et al Naturally occurring genetic variants of human caspase-1 differ considerably in structure and the ability to activate interleukin-1beta (2013), Hum. Mutat., 34, 122-131.
Organisms: Homo sapiens
Protein: CASP1 (P29466)
Natural substrates and products: pro-interleukin-1beta + H2O -> interleukin-1beta propeptide
Substrates and products: N-acetyl-WEHD-7-amido-4-trifluoromethylcoumarin + H2O -> N-acetyl-WEHD + 7-amino-4-trifluoromethylcoumarin
Function: malfunction (decreased enzymatic activity of caspase-1 is compatible with normal life and does not prevent moderate and severe autoinflammation); physiological function (caspase-1 is a proinflammatory enzyme that plays pivotal roles in innate immunity and many inflammatory conditions such as periodic fever syndromes and gout)
Source tissue: THP-1 cell
Variants: A329T (the mutant demonstrates absent enzymatic and interleukin-1beta releasing activity in vitro); C285A (inactive); K319R (the mutant demonstrates decreased enzymatic and interleukin-1beta releasing activity in vitro); L265S (the mutant demonstrates absent enzymatic and interleukin-1beta releasing activity in vitro); N263S (the mutant demonstrates decreased enzymatic and interleukin-1beta releasing activity in vitro); R221C (the mutant demonstrates absent enzymatic and interleukin-1beta releasing activity in vitro); R240Q (the mutant demonstrates decreased enzymatic and interleukin-1beta releasing activity in vitro); T267I (the mutant demonstrates absent enzymatic and interleukin-1beta releasing activity in vitro)
Subunits: heterodimer (1 * 19844 + 1 * 10244, calculated from amino acid sequence)
Molecular weight: 10244 Da (1 * 19844 + 1 * 10244, calculated from amino acid sequence); 19844 Da (1 * 19844 + 1 * 10244, calculated from amino acid sequence)
Crystal structure: enzyme mutants in complex with 3-[2-(2-benzyloxycarbonylamino-3-methyl-butyrylamino)-propionylamino]-4-oxo-pentanoic acid, hanging drop vapor diffusion method, using 0.1 M PIPES pH 6.0, 75-175 mM (NH4)2SO4, 25% (w/v) PEG 2000 MME, 10 mM dithiothreitol, 3 mM NaN3, and 2 mM MgCl2
Cloning: expressed in Escherichia coli BL21 Codon Plus cells
Names used: Casp1; ICE; interleukin-1 converting enzyme

Khoa, D.B.; Trang, L.T.; Takeda, M. Expression analyses of caspase-1 and related activities in the midgut of Galleria mellonella during metamorphosis (2012), Insect Mol. Biol., 21, 247-256.
Organisms: Galleria mellonella
Protein: F8UU16 (greater wax moth)
Natural substrates and products: pro-interleukin-1beta + H2O -> interleukin-1beta propeptide
Expression: up-regulated (the transcript of caspase-1 and its protein products appear in two or more waves in the midgut during metamorphosis)
Source tissue: fat body (lowest expression); head; malpighian tubule; midgut (highest expression); silk gland
Subunits: x * 17000, SDS-PAGE
Molecular weight: 17000 Da (x * 17000, SDS-PAGE)

Datta, D.; McClendon, C.L.; Jacobson, M.P.; Wells, J.A. Substrate and inhibitor-induced dimerization and cooperativity in caspase-1 but not caspase-3 (2013), J. Biol. Chem., 288, 9971-9981.
Organisms: Homo sapiens
Protein: CASP1 (P29466)
Natural substrates and products: pro-interleukin-1beta + H2O -> interleukin-1beta propeptide
Substrates and products: N-acetyl-WEHD-7-amido-4-trifluoromethylcoumarin + H2O -> N-acetyl-WEHD + 7-amino-4-trifluoromethylcoumarin
Activators (+): substrate binding increases the dimerization affinity and activity of caspase-1
Inhibitors (-): benzyloxycarbonyl-Val-Ala-Asp-fluoromethylketone (irreversible active site inhibitor)
Variants: C285A (active site null mutant)
Subunits: monomer or dimer (mature caspase-1 exists predominantly as a monomer under physiological concentration that undergoes dimerization in the presence of substrate)
Cloning: expressed in Escherichia coli BL21(DE3) Star cells as insoluble inclusion bodies
Purification: HiTrap Ni-NTA column chromatography and Superdex 200 gel filtration
Renaturation: 50 mM HEPES (pH 8.0), 100 mM NaCl, 10% (w/v) sucrose, 1 M nondetergent sulfobetaine 201, and 10 mM dithiothreitol

Hitzler, I.; Sayi, A.; Kohler, E.; Engler, D.B.; Koch, K.N.; Hardt, W.D.; Mueller, A. Caspase-1 has both proinflammatory and regulatory properties in Helicobacter infections, which are differentially mediated by its substrates IL-1beta and IL-18 (2012), J. Immunol., 188, 3594-3602.
Organisms: Mus musculus
Natural substrates and products: pro-interleukin-18 + H2O -> interleukin-18 propeptide; pro-interleukin-1beta + H2O -> interleukin-1beta propeptide
Substrates and products: carboxyfluorescein-YVAD-fluoromethylketone + H2O -> ?
Inhibitors (-): carboxyfluorescein-YVAD-fluoromethylketone
Function: physiological function (the processing and release of the regulatory caspase-1 substrate interleukin-18 counteracts the proinflammatory activities of another caspase-1 substrate, interleukin-1beta, thereby balancing control of the Helicobacter infection with the prevention of excessive gastric immunopathology)
Expression: up-regulated (caspase-1 is activated as a consequence of Helicobacter infection)
Subunits: x * 10000, autocatalytically activated subunit of caspase-1, SDS-PAGE
Molecular weight: 10000 Da (x * 10000, autocatalytically activated subunit of caspase-1, SDS-PAGE)

Heymann, M.C.; Winkler, S.; Luksch, H.; Flecks, S.; Franke, M.; Russ, S.; Ozen, S.; Yilmaz, E.; Klein, C.; Kallinich, T.; Lindemann, D.; Brenner, S.; Ganser, G.; Roesler, J.; Roesen-Wolff, A.; Hofmann, S.R. Human procaspase-1 variants with decreased enzymatic activity are associated with febrile episodes and may contribute to inflammation via RIP2 and NF-kappaB signaling (2014), J. Immunol., 192, 4379-4385.
Organisms: Homo sapiens
Natural substrates and products: pro-interleukin-1beta + H2O -> interleukin-1beta propeptide
Inhibitors (-): CrmA protein; Z-Val-Ala-Asp-fluoromethylketone
Function: physiological function (human procaspase-1 variants with decreased enzymatic activity are associated with febrile episodes and may contribute to inflammation via receptor interacting protein kinase 2 and nuclear factor-kappaB signaling)
Variants: A329T (a procaspase-1 variant with decreased enzymatic activity); C285A (a procaspase-1 variant with decreased enzymatic activity showing about 3.5fold increased nuclear factor-kappaB activation compared to the wild type enzyme); K319R (a procaspase-1 variant with decreased enzymatic activity showing about 1.6fold increased nuclear factor-kappaB activation compared to the wild type enzyme); L265S (a procaspase-1 variant with decreased enzymatic activity showing about 6.5fold increased nuclear factor-kappaB activation compared to the wild type enzyme); N263S (a procaspase-1 variant with decreased enzymatic activity showing about 1.8fold increased nuclear factor-kappaB activation compared to the wild type enzyme); R221C (a procaspase-1 variant with decreased enzymatic activity); R240Q (a procaspase-1 variant with decreased enzymatic activity showing about 5fold increased nuclear factor-kappaB activation compared to the wild type enzyme); T267I (a procaspase-1 variant with decreased enzymatic activity)
Names used: Casp1; procaspase-1

Yamada, H.; Okamoto, K.; Kobayashi, M.; Ikeda, M. Cloning and characterization of an effector caspase, Ld-caspase-1, from Lymantria dispar Ld652Y cells (2013), J. Insect Biotechnol. Sericol., 81, 75-83.
Organisms: Lymantria dispar
Substrates and products: N-acetyl-DEVD-7-amido-4-methylcoumarin + H2O -> N-acetyl-DEVD + 7-amino-4-methylcoumarin (preferred substrate); N-acetyl-IETD-7-amido-4-methylcoumarin + H2O -> N-acetyl-IETD + 7-amino-4-methylcoumarin (negligible activity); N-acetyl-LEHD-7-amido-4-methylcoumarin + H2O -> N-acetyl-LEHD + 7-amino-4-methylcoumarin (negligible activity)
Inhibitors (-): Z-Val-Ala-Asp-fluoromethylketone
Function: physiological function (the enzyme is responsible for apoptosis execution in insect cells destined to undergo apoptosis)
Subunits: x * 33304, calculated from amino acid sequence; heterodimer (1 * 27500 + 1 * 8700, SDS-PAGE)
Molecular weight: 8700 Da (1 * 27500 + 1 * 8700, SDS-PAGE); 27500 Da (1 * 27500 + 1 * 8700, SDS-PAGE); 33304 Da (x * 33304, calculated from amino acid sequence)
Cloning: expressed in Escherichia coli Rosetta 2 (DE3) cells and Ld652Y cells
Names used: Casp1; effector caspase

Sollberger, G.; Strittmatter, G.E.; Grossi, S.; Garstkiewicz, M.; Auf dem Keller, U.; French, L.E.; Beer, H.D. Caspase-1 activity is required for UVB-induced apoptosis of human keratinocytes (2015), J. Invest. Dermatol., 135, 1395-1404.
Organisms: Homo sapiens
Natural substrates and products: Bap31 protein + H2O -> ?; pro-interleukin-18 + H2O -> interleukin-18 propeptide; pro-interleukin-1beta + H2O -> interleukin-1beta propeptide
Inhibitors (-): Val-Ala-Asp; YVAD
Function: physiological function (caspase-1 activity is required for UVB-induced apoptosis of human keratinocytes and therefore plays a protective role of the protease in UVB-induced skin cancer development)
Source tissue: keratinocyte

Stierle, D.B.; Stierle, A.A.; Girtsman, T.; McIntyre, K.; Nichols, J. Caspase-1 and -3 inhibiting drimane sesquiterpenoids from the extremophilic fungus Penicillium solitum (2012), J. Nat. Prod., 75, 262-266.
Organisms: Homo sapiens
Natural substrates and products: pro-interleukin-18 + H2O -> interleukin-18 propeptide; pro-interleukin-1beta + H2O -> interleukin-1beta propeptide
Inhibitors (-): 4-hydroxy-4,5-dicarboxypentadecanoic acid; berkedrimane A; berkedrimane B; N-acetyl-YVAD-CHO; secospiculisporic acid; spiculisporic acid
IC50: 0.09 mM for berkedrimane B (at 37°C, pH not specified in the publication); 0.1 mM for berkedrimane A (at 37°C, pH not specified in the publication)
Source tissue: THP-1 cell

Puri, A.W.; Broz, P.; Shen, A.; Monack, D.M.; Bogyo, M. Caspase-1 activity is required to bypass macrophage apoptosis upon Salmonella infection (2012), Nat. Chem. Biol., 8, 745-747.
Organisms: Mus musculus
Natural substrates and products: pro-interleukin-1beta + H2O -> interleukin-1beta propeptide
Inhibitors (-): AWP28
Function: malfunction (apoptosis is triggered upon bacterial infection in primary murine bone marrow macrophages lacking caspase-1); physiological function (upon Salmonella infection, inflammasome-mediated caspase-1 activity is required to bypass apoptosis in favor of pro-inflammatory pyroptotic cell death)
Source tissue: bone marrow-derived macrophage
Variants: C284A (inactive)
Names used: Casp1

Bulau, A.M.; Nold, M.F.; Li, S.; Nold-Petry, C.A.; Fink, M.; Mansell, A.; Schwerd, T.; Hong, J.; Rubartelli, A.; Dinarello, C.A.; Bufler, P. Role of caspase-1 in nuclear translocation of IL-37, release of the cytokine, and IL-37 inhibition of innate immune responses (2014), Proc. Natl. Acad. Sci. USA, 111, 2650-2655.
Organisms: Mus musculus
Natural substrates and products: pro-interleukin-18 + H2O -> interleukin-18 propeptide; pro-interleukin-1beta + H2O -> interleukin-1beta propeptide; pro-interleukin-37 + H2O -> interleukin-37 propeptide (caspase-1 processing at position D20 activates interleukin-37)
Inhibitors (-): N-benzyloxycarbonyl-Val-Ala-Asp(O-Me) fluoromethylketone
Function: metabolism (caspase-1 is required for nuclear translocation of intracellular interleukin-37 and for secretion of mature interleukin-37)
Source tissue: bone marrow-derived macrophage